Assembly of Viral Components at the Budding Site

Organism: Homo sapiens
Source: Reactome R-HSA-168316; GO: virion assembly (GO:0019068)

Following synthesis on membrane-bound ribosomes, the three viral integral membrane proteins, HA (hemagglutinin), NA (neuraminidase) and M2 (ion channel) enter the host endoplasmic reticulum (ER) where all three are folded and HA and NA are glycosylated. Subsequently HA is assembled into a trimer. HA, NA and M2 are transported to the Golgi apparatus where cysteine residues on HA and M2 are palmitoylated. Furin cleaves HA into HA1 and HA2 subunits and all three proteins are directed to the virus assembly site on the apical plasma membrane via apical sorting signals. The signals for HA and NA reside on the transmembrane domains (TMD) while the sorting signal for M2 is not yet characterized. The TMDs of HA and NA also contain the signals for lipid raft association. Lipid rafts are non-ionic detergent-resistant lipid microdomains within the plasma membrane that are rich in sphingolipids and cholesterol. Examination of purified virus particles indicates that influenza virus buds preferentially from these microdomains.
References, PMID: 0

Part of: Virus Assembly and Release
Child pathways:
- Transport of HA trimer, NA tetramer and M2 tetramer from the endoplasmic reticulum to the Golgi Apparatus (followed by: Association of NA into rafts)

Steps, following the curated links (steps without a link are placed after those that make their inputs):

Reaction 1: Neuraminidase (NA) synthesis (gene expression)
Product: NA
Location: endoplasmic reticulum membrane
The integral membrane protein NA is synthesized on membrane-bound ribosomes and subsequently transported across the ER where it is folded and glycosylated. Subsequently NA is assembled into a tetramer.
References, PMID: 8460475
Leads to: step 2

Reaction 2: Glycosylation of NA
NA → Glycosylated NA
Location: endoplasmic reticulum membrane
Glycosylation of NA occurs within the endoplasmic reticulum and is believed to be neccessary for proper tetramerization of the NA dimers. Sugar residues become attached to four of the five potential glycosylation sites in the head of N1 neuraminidase (Hausman et al., 1997).
References, PMID: 7541844, 9400974, 15331729, 6700587
Leads to: step 3

Reaction 3: Assembly of NA tetramers
4 Glycosylated NA → Glycosylated NA Tetramer
Location: endoplasmic reticulum membrane
Tetramerisation of the NA occurs in the ER following an initial dimerisation step. Tetramerisation is believed to be dependant on glycosylation of the NA molecules
Where:
  Glycosylated NA Tetramer = complex of 4 Glycosylated NA
References, PMID: 7541844, 9400974
Leads to: Transport of HA trimer, NA tetramer and M2 tetramer from the endoplasmic reticulum to the Golgi Apparatus

Reaction 4: Hemagglutinin (HA) protein synthesis (gene expression)
Product: HA
Location: endoplasmic reticulum membrane
The integral membrane protein HA is synthesized on membrane-bound ribosomes and subsequently transported across the endoplasmic reticulum, where it is folded, glycosylated, and assembled into a trimer.
References, PMID: 8460475
Leads to: step 5

Reaction 5: Glycosylation and Folding of HA
HA → Glycosylated and folded HA
Location: endoplasmic reticulum membrane
Positive regulators: CANX [endoplasmic reticulum lumen] | CALR [endoplasmic reticulum lumen]
The ectodomain of HA is translocated into the ER lumen, where it undergoes a series of folding events mediated by the formation of disulfide bonds and glycosylation reactions. The formation of a discrete intermediate species of highly folded monomeric protein preceeds trimerisation. The folding process is efficient and rapid, with greater than 90% of the protein trafficked to the golgi apparatus; and mature HA0 subunits appearing in a matter of a few minutes. Calnexin and calreticulin have been identified as cellular lectins which interact transiently with newly synthesized HA by attaching to partially trimmed N-linked oligosaccharides (Herbert et al., 1997), facilitating correct folding of the HA molecule.
References, PMID: 10679029, 1331514, 3359486, 8302866, 10764645, 2178922, 8534914, 1321156, 12535523, 8497042, 9348279, 7541532
Leads to: step 6

Reaction 6: Trimerization of HA
3 Glycosylated and folded HA → Glycosylated and folded HA trimer
Location: endoplasmic reticulum membrane
Trimerisation of the fully folded and fully oxidised HA monomer is thought to occur in the endoplasmic reticulum and ERGIC compartment, following dissociation of HA from calnexin. Trimerisation is generally thought to be the final step in HA maturation occurring in the endoplasmic reticulum before transport to the Golgi apparatus, although Yewdell et al (1988) provide data suggesing that trimerisation may occur within the Golgi.
Where:
  Glycosylated and folded HA trimer = complex of 3 Glycosylated and folded HA
References, PMID: 2645296, 2450677, 3359486, 8460475, 3757030, 7729412, 2380242, 2429970
Leads to: Transport of HA trimer, NA tetramer and M2 tetramer from the endoplasmic reticulum to the Golgi Apparatus

Reaction 7: Palmitoylation of cysteine residues on HA in the cis-Golgi network
Glycosylated and folded HA trimer → Glycosylated, palmitylated and folded HA trimer
Location: Golgi membrane
The hemagglutinin of influenza virus is palmitoylated with long-chain fatty acids.
Palmitoylation of HA is believed to occur in the cis golgi network (Veit 1993), shortly after trimerisation of the molecule, and before cleavage of the HA into HA1 and HA2. HA is palmitoylated through thioester linkages at three cysteine residues located in the cytoplasmic domain and at the carboxy-terminal end of the transmembrane region. Lack of acylation has no obvious influence on the biological activities of HA.
Where:
  Glycosylated, palmitylated and folded HA trimer = complex of 3 HA folded, glycosylated, and palmitylated
References, PMID: 1901916, 8761467, 16227287, 1871979, 2371783, 1664239, 8262238, 8627657, 1297175, 1433532, 9791024
Follows, from another pathway: Fusion of vesicle containing the HA trimer, NA tetramer and M2 tetramer to the Golgi apparatus (in Transport of HA trimer, NA tetramer and M2 tetramer from the endoplasmic reticulum to the Golgi Apparatus)
Leads to: step 8

Reaction 8: Association of HA into rafts
Glycosylated, palmitylated and folded HA trimer + Lipid Raft → Glycosylated, palmitylated and folded HA trimer:Lipid Raft Complex
Location: Golgi membrane
Influenza virus buds preferentially from lipid rafts (Scheiffele et al, 1999). NA protein individually accumulates at, and is selectively incorporated into rafts (Kundu et al., 1996). The signals for raft association lie within the transmembranse domain (TMD), (Barman et al., 2001, Barman et al., 2004), and raft association of NA has been shown to be essential for efficient virus replication. This is believed to be due to a requirement for a concentration of NA at specific areas of the plasma membrane to support a level of NA incorporation into budding particles sufficient to allow for efficient virus release (Barman et al., 2004).
Where:
  Glycosylated, palmitylated and folded HA trimer:Lipid Raft Complex = complex of Glycosylated, palmitylated and folded HA trimer, Lipid Raft
References, PMID: 9890962, 8709291, 14561897, 15567494, 11451488, 15113907, 9312009
Leads to: step 14

Reaction 9: M2 protein synthesis (gene expression)
Product: M2
Location: endoplasmic reticulum membrane
The integral membrane protein M2 is synthesized on membrane-bound ribosomes and subsequently transported across the ER, where it is folded and assembled into a tetramer.
References, PMID: 8460475
Leads to: step 10

Reaction 10: Assembly of M2 tetramers
4 M2 → M2 Tetramer
Location: endoplasmic reticulum membrane
The M2 from influenza A virus is a 97-residue protein with a single transmembrane helix that associates to form a tetramer in the endoplasmic reticulum (Salom et al, 2000). A 15-20-residue segment C-terminal to the membrane-spanning region has been postulated to aid in the stabilization of the tetrameric assembly (Kochendoerfer et al 1999).
Where:
  M2 Tetramer = complex of 4 M2
References, PMID: 11087364, 10508393
Leads to: Transport of HA trimer, NA tetramer and M2 tetramer from the endoplasmic reticulum to the Golgi Apparatus

Reaction 11: Association of NA into rafts
Glycosylated NA Tetramer + Lipid Raft → Gycosylated NA Tetramer:Lipid Raft
Location: Golgi membrane
Influenza virus buds preferentially from lipid rafts (Scheiffele et al, 1999). NA protein individually accumulates at, and is selectively incorporated into rafts (Kundu et al., 1996). The signals for raft association lie within the transmembranse domain (TMD), (Barman et al., 2001, Barman et al., 2004), and raft association of NA has been shown to be essential for efficient virus replication. This is believed to be due to a requirement for a concentration of NA at specific areas of the plasma membrane to support a level of NA incorporation into budding particles sufficient to allow for efficient virus release (Barman et al., 2004).
Where:
  Gycosylated NA Tetramer:Lipid Raft = complex of Glycosylated NA Tetramer, Lipid Raft
References, PMID: 9890962, 8709291, 15567494, 11451488, 15113907
Leads to: step 14

Reaction 12: Palmitoylation of cysteine residues on M2 in the cis-golgi network
M2 Tetramer → palmitylated M2 Tetramer
Location: Golgi membrane
Palmitoylation of influenza A M2 occurs in the ER, or cis golgi network, following tetramerisation. The palmitoylation reaction proceeds via a labile thioester type bond at a specific residue of M2 (Sugrue et al., 1990).
Where:
  palmitylated M2 Tetramer = complex of 4 palmitylated M2
References, PMID: 2219738, 2045796
Follows, from another pathway: Fusion of vesicle containing the HA trimer, NA tetramer and M2 tetramer to the Golgi apparatus (in Transport of HA trimer, NA tetramer and M2 tetramer from the endoplasmic reticulum to the Golgi Apparatus)
Leads to: step 14

Reaction 13: Association of NP into rafts
NP + Lipid Raft → NP:Lipid Raft
Location: Golgi membrane
There is evidence that NP alone is intrinsically targeted to the apical plasma membrane and associates with lipid rafts in a cholesterol-dependent manner, which suggests that RNPs could reach the assembly site independently of the other viral components.
Where:
  NP:Lipid Raft = complex of NP, Lipid Raft
References, PMID: 9060654, 15522099, 12359424
Follows, from another pathway: Fusion of vesicle containing the HA trimer, NA tetramer and M2 tetramer to the Golgi apparatus (in Transport of HA trimer, NA tetramer and M2 tetramer from the endoplasmic reticulum to the Golgi Apparatus)
Leads to: step 14

Reaction 14: Transport of processed viral proteins to the cell membrane
Glycosylated, palmitylated and folded HA trimer:Lipid Raft Complex [Golgi membrane] + Gycosylated NA Tetramer:Lipid Raft [Golgi membrane] + NP:Lipid Raft [Golgi membrane] + palmitylated M2 Tetramer [Golgi membrane] → Glycosylated, palmitylated and folded HA trimer:Lipid Raft Complex [plasma membrane] + palmitylated M2 Tetramer [plasma membrane] + NP:Lipid Raft [plasma membrane] + Gycosylated NA Tetramer:Lipid Raft [plasma membrane]
Once processed, the viral proteins are transported from the golgi apparatus to the plasma membrane.
References, PMID: 10890900

Reaction 15: Accumulation of M1 at the inner leaflet of the lipid bilayer
M1 [cytosol] → M1 [plasma membrane]
There is evidence for the association of M1 with lipid rafts in influenza infected cells, whereas M1 expressed alone remains soluble (Ali et al., 2000; Zhang and Lamb, 1996), suggesting association of M1 with other viral proteins in targetting to the cell membrane. Coexpression of HA and NA together with M1 has been shown to promote raft association of M1. This association requires the TMD and cytoplasmic tails of HA and NA (Ali et al, 2000; Zhang et al, 2000). This is consistent with M1 becoming associated with HA and NA during their passage through the exocytic pathway to raft domains in the apical membrane. alternatively M1 may use the cytoskeleton to reach the virus assembly site, as M1 interacts with cytoskeletal components (Alvalos et al., 1997). The M1 interaction depends on the presence of RNP and is most likely mediated by direct binding of F-actin by NP (Digard et al., 1999).
References, PMID: 9060654, 9971805, 10775599, 10954572, 8918911

Genes (sub-pathways included) (2): CALR, CANX
Influenza A virus (A/Puerto Rico/8/1934(H1N1)) genes: HA, M, NA, NP